Relations of Homo sapiens DYRK3 in Comparative Toxicogenomics Database, through Pathway Commons
Pathway Commons computed the links between genes from records about chemicals. Many just mean that two genes share a chemical or a treatment in the cited papers.

DYRK3 is affected by 2-palmitoylglycerol [PMID 37199045]; 5-iodotubercidin [PMID 26953159]; CGP 52608 [PMID 28238834]; CH-223191 [PMID 29704546]; Copper [PMID 20971185]; N(alpha)-methyl-L-tryptophan [PMID 31054353]; Resveratrol [PMID 23557933]; S-(1,2-dichlorovinyl)-L-cysteine [PMID 35811015]; aflatoxin B1 [PMID 27153756]; all-trans-retinoic acid [PMID 33167477]; benzo[a]pyrene [PMID 19770486, 20064835, 22316170, 27901495, 34015484]; benzo[a]pyrene diol epoxide I [PMID 20382639]; bis(2-ethylhexyl) phthalate [PMID 31163220]; bisphenol A [PMID 28505145, 31601247]; butyric acid [PMID 33770205]; cadmium dichloride [PMID 33770205]; carbamazepine [PMID 25979313]; cisplatin [PMID 19561079, 27392435]; copper(II) sulfate [PMID 19549813]; deguelin [PMID 33512557]; ethylparaben [PMID 37690743]; folic acid [PMID 24657277]; fulvestrant [PMID 31601247]; leflunomide [PMID 28988120]; lipopolysaccharide [PMID 35811015].
DYRK3 is affected by methotrexate [PMID 24657277]; ozone [PMID 35430440]; panobinostat [PMID 33770205]; paracetamol [PMID 21420995, 33387578]; phenobarbital [PMID 19159669]; picoxystrobin [PMID 33512557]; rotenone [PMID 33512557]; sodium arsenite [PMID 34032870]; sunitinib [PMID 31533062]; temozolomide [PMID 31758290]; trichostatin A [PMID 28542535]; urethane [PMID 28818685]; valproic acid [PMID 25979313, 29154799, 33770205]; vorinostat [PMID 27188386].
DYRK3 is in a complex with RORA.